Clinical potential of the Hippo-YAP pathway in bladder cancer
Clinical potential of the Hippo-YAP pathway in bladder cancer. Xin Cheng, et al. Front Oncol. 2022;12:925278. PMC9336529, F4

YAP/TEAD-1/PDGFBB/PDGFR positive feedback regulatory loop in OV6+ BCSCs.

Automatic matches of the figure's words to Mus musculus gene names (unchecked): Lats1, Lats2, Pdgfb
